Epigenetic Programming of Hypoxic-Ischemic Encephalopathy in Response to Fetal Hypoxia
Epigenetic Programming of Hypoxic-Ischemic Encephalopathy in Response to Fetal Hypoxia. Qingyi Ma, et al. Prog Neurobiol. ;0:28-48. PMC4272655, F4

HDACs regulate expression of homeobox transcription factor HoxA9, which regulates the expression of endothelial-committed genes in progenitor cells, including endothelial nitric oxide synthase (eNOS), VEGFR2, etc., promotes endothelial cell differentiation and neovascularization. HDAC3 expression is induced by VEGF activated Flk-1-PI3K-Akt pathway. During embryogenesis HDAC3 deacetylates p53, which activates p21 and promotes endothelia progenitor cell differentiation. SIRT1, a member of class III HDACs, negatively regulates forkhead transcription factor Foxo1 transcriptional activity and rescues the expression of Foxo1 target genes, such as VEGFR2. HDAC7 inhibits myocyte enhancer factor-2 (MEF2) activity, which regulates MMP10 expression in endothelial cell, and is related to the vascular remodeling.
